MNXR111797: S-adenosyl-L-methionine:6-thioinosine 5'-monophosphate S-methyltransferase

Reaction: S-adenosyl-L-homocysteine + 6-Methylthiopurine 5'-monophosphate ribonucleotide = S-adenosyl-L-methionine + H(+) + 6-thio-IMP
Mass and charge balanced.
Compounds:
- S-adenosyl-L-homocysteine (MNXM1102167; chebi:57856), C14H20N6O5S, charge 0, SMILES NC1=NC=NC2=C1N=CN2[C@@H]1O[C@H](CSCC[C@H]([NH3+])C(=O)[O-])[C@@H](O)[C@H]1O
- 6-Methylthiopurine 5'-monophosphate ribonucleotide (MNXM6953; chebi:80609), C11H15N4O7PS, charge 0, SMILES CSC1=NC=NC2=C1N=CN2[C@@H]1O[C@H](COP(=O)(O)O)[C@@H](O)[C@H]1O
- S-adenosyl-L-methionine (MNXM1363767; chebi:59789), C15H23N6O5S, charge 1, SMILES C[S+](CC[C@H]([NH3+])C(=O)[O-])C[C@H]1O[C@@H](N2C=NC3=C2N=CN=C3N)[C@H](O)[C@@H]1O
- H(+) (MNXM1; mnx:PROTON), H, charge 1, SMILES [H+]
- 6-thio-IMP (MNXM3196; chebi:145875), C10H11N4O7PS, charge -2, SMILES O=P([O-])([O-])OC[C@H]1O[C@@H](N2C=NC3=C2N=CNC3=S)[C@H](O)[C@@H]1O
EC numbers: 2.1.1.67 (thiopurine S-methyltransferase)

The same reaction in each source database:
- KEGG R08239 (S-adenosyl-L-methionine:6-thioinosine 5'-monophosphate S-methyltransferase): 6-Thioinosine-5'-monophosphate + S-Adenosyl-L-methionine <=> 6-Methylthiopurine 5'-monophosphate ribonucleotide + S-Adenosyl-L-homocysteine
- ModelSEED rxn11767 (S-adenosyl-L-methionine:6-thioinosine 5'-monophosphate S-methyltransferase; R08239; S-adenosyl-L-methionine:6-thioinosine 5'-monophosphate): S-Adenosyl-L-methionine + 6-Thioinosine 5'-monophosphate = S-Adenosyl-homocysteine + H+ + 6-Methylthioinosine-5'-monophosphate
